Pathway: tRNA-queuosine biosynthesis
Organism: Desulfovibrio desulfuricans (strain ATCC 27774 / DSM 6949 / MB)

Class: tRNA modification

Member: NADPH-dependent 7-cyano-7-deazaguanine reductase, gene queF (Ddes_0653), UniProt B8IYG6, EC 1.7.1.13
  7-aminomethyl-7-carbaguanine + 2 NADP(+) = 7-cyano-7-carbaguanine + 2 NADPH + 3 H(+) [RHEA:13409]
  Location: Cytoplasm
  Evidence for the pathway: by sequence model
